Propionyl-CoA carboxylase alpha chain, mitochondrial (PCCA, UniProt P05165)

Organism: Homo sapiens
Cofactors: Biotin
EC: 6.4.1.3

Reactions catalysed
Propionyl-CoA + Adenosine triphosphate + Hydrogen carbonate => S-Methylmalonyl-CoA + Adenosine diphosphate + Phosphate
Propionyl-CoA => S-Methylmalonyl-CoA